Pathway figure: Phosphorylation in signaling pathways involved in osteoblast differentiation
Paper: Posttranslational Modification in Bone Homeostasis and Osteoporosis. Yuzhe Lin, et al. MedComm (2020). 2025 Apr;6(4). PMC11959162, F2
Possible Homo sapiens genes, matched automatically to the figure's text: LRP5, LRP6, SMO, SMAD1, SMAD5, SMAD9, CTNNB1, SUFU, SMAD4, SOX9, RUNX2

Caption: Phosphorylation in signaling pathways involved in osteoblast differentiation. Note: In the regulation of osteogenesis, phosphorylation is implicated in some pathways indispensable for osteoblastogenesis. (A) Smad proteins are phosphorylated to bind to SMAD4, which further signifies commitment to osteoblast. (B) SMO is phosphorylated after HH ligand binds to Ptc, which leads to Cos2 phosphorylation and Ci dephosphorylation that causes elevated transcription of RUNX2. (C) Phosphorylation of GSK‐3β is suppressed when Frizzled is activated by WNT ligand, which results in increased RUNX2 and OSX expression and promotes osteoblast differentiation. Phosphorylation of GSK‐3β is conversely promoted by sclerostin that inhibits commitment to osteoblast. (D) FGFR is phosphorylated after interaction with FGF, which leads to activation of several signaling pathways and osteoblastogenesis
